Organism: Homo sapiens

Regulation collected from pathway and interaction resources:
- BIRC6+RPS27A complex activates [this gene product] [SIGNOR; PMID 34199813]
- BIRC6+UBA52 complex activates [this gene product] [SIGNOR; PMID 34199813]
- BIRC6+UBB complex activates [this gene product] [SIGNOR; PMID 34199813]
- BIRC6+UBC complex activates [this gene product] [SIGNOR; PMID 34199813]
- RPS27A+UBE2A complex activates [this gene product] [SIGNOR; PMID 34199813]
- RPS27A+UBE2B complex activates [this gene product] [SIGNOR; PMID 34199813]
- RPS27A+UBE2C complex activates [this gene product] [SIGNOR; PMID 34199813]
- RPS27A+UBE2D1 complex activates [this gene product] [SIGNOR; PMID 34199813]
- RPS27A+UBE2D2 complex activates [this gene product] [SIGNOR; PMID 34199813]
- RPS27A+UBE2D3 complex activates [this gene product] [SIGNOR; PMID 34199813]
- RPS27A+UBE2D4 complex activates [this gene product] [SIGNOR; PMID 34199813]
- RPS27A+UBE2E1 complex activates [this gene product] [SIGNOR; PMID 34199813]
- RPS27A+UBE2E2 complex activates [this gene product] [SIGNOR; PMID 34199813]
- RPS27A+UBE2E3 complex activates [this gene product] [SIGNOR; PMID 34199813]
- RPS27A+UBE2G1 complex activates [this gene product] [SIGNOR; PMID 34199813]
- RPS27A+UBE2G2 complex activates [this gene product] [SIGNOR; PMID 34199813]
- RPS27A+UBE2H complex activates [this gene product] [SIGNOR; PMID 34199813]
- RPS27A+UBE2I complex activates [this gene product] [SIGNOR; PMID 34199813]
- RPS27A+UBE2J1 complex activates [this gene product] [SIGNOR; PMID 34199813]
- RPS27A+UBE2J2 complex activates [this gene product] [SIGNOR; PMID 34199813]
- RPS27A+UBE2K complex activates [this gene product] [SIGNOR; PMID 34199813]
- RPS27A+UBE2L3 complex activates [this gene product] [SIGNOR; PMID 34199813]
- RPS27A+UBE2L5 complex activates [this gene product] [SIGNOR; PMID 34199813]
- RPS27A+UBE2L6 complex activates [this gene product] [SIGNOR; PMID 34199813]
- RPS27A+UBE2M complex activates [this gene product] [SIGNOR; PMID 34199813]
- RPS27A+UBE2N complex activates [this gene product] [SIGNOR; PMID 34199813]
- RPS27A+UBE2NL complex activates [this gene product] [SIGNOR; PMID 34199813]
- RPS27A+UBE2Q1 complex activates [this gene product] [SIGNOR; PMID 34199813]
- RPS27A+UBE2Q2 complex activates [this gene product] [SIGNOR; PMID 34199813]
- RPS27A+UBE2R2 complex activates [this gene product] [SIGNOR; PMID 34199813]
- RPS27A+UBE2S complex activates [this gene product] [SIGNOR; PMID 34199813]
- RPS27A+UBE2T complex activates [this gene product] [SIGNOR; PMID 34199813]
- RPS27A+UBE2U complex activates [this gene product] [SIGNOR; PMID 34199813]
- RPS27A+UBE2V1 complex activates [this gene product] [SIGNOR; PMID 34199813]
- RPS27A+UBE2V2 complex activates [this gene product] [SIGNOR; PMID 34199813]
- RPS27A+UBE2W complex activates [this gene product] [SIGNOR; PMID 34199813]
- RPS27A+UBE2Z complex activates [this gene product] [SIGNOR; PMID 34199813]
- UBA52+UBE2A complex activates [this gene product] [SIGNOR; PMID 34199813]
- UBA52+UBE2B complex activates [this gene product] [SIGNOR; PMID 34199813]
- UBA52+UBE2C complex activates [this gene product] [SIGNOR; PMID 34199813]
- UBA52+UBE2D1 complex activates [this gene product] [SIGNOR; PMID 34199813]
- UBA52+UBE2D2 complex activates [this gene product] [SIGNOR; PMID 34199813]
- UBA52+UBE2D3 complex activates [this gene product] [SIGNOR; PMID 34199813]
- UBA52+UBE2D4 complex activates [this gene product] [SIGNOR; PMID 34199813]
- UBA52+UBE2E1 complex activates [this gene product] [SIGNOR; PMID 34199813]
- UBA52+UBE2E2 complex activates [this gene product] [SIGNOR; PMID 34199813]
- UBA52+UBE2E3 complex activates [this gene product] [SIGNOR; PMID 34199813]
- UBA52+UBE2G1 complex activates [this gene product] [SIGNOR; PMID 34199813]
- UBA52+UBE2G2 complex activates [this gene product] [SIGNOR; PMID 34199813]
- UBA52+UBE2H complex activates [this gene product] [SIGNOR; PMID 34199813]
- UBA52+UBE2I complex activates [this gene product] [SIGNOR; PMID 34199813]
- UBA52+UBE2J1 complex activates [this gene product] [SIGNOR; PMID 34199813]
- UBA52+UBE2J2 complex activates [this gene product] [SIGNOR; PMID 34199813]
- UBA52+UBE2K complex activates [this gene product] [SIGNOR; PMID 34199813]
- UBA52+UBE2L3 complex activates [this gene product] [SIGNOR; PMID 34199813]
- UBA52+UBE2L5 complex activates [this gene product] [SIGNOR; PMID 34199813]
- UBA52+UBE2L6 complex activates [this gene product] [SIGNOR; PMID 34199813]
- UBA52+UBE2M complex activates [this gene product] [SIGNOR; PMID 34199813]
- UBA52+UBE2N complex activates [this gene product] [SIGNOR; PMID 34199813]
- UBA52+UBE2NL complex activates [this gene product] [SIGNOR; PMID 34199813]
- UBA52+UBE2Q1 complex activates [this gene product] [SIGNOR; PMID 34199813]
- UBA52+UBE2Q2 complex activates [this gene product] [SIGNOR; PMID 34199813]
- UBA52+UBE2R2 complex activates [this gene product] [SIGNOR; PMID 34199813]
- UBA52+UBE2S complex activates [this gene product] [SIGNOR; PMID 34199813]
- UBA52+UBE2T complex activates [this gene product] [SIGNOR; PMID 34199813]
- UBA52+UBE2U complex activates [this gene product] [SIGNOR; PMID 34199813]
- UBA52+UBE2V1 complex activates [this gene product] [SIGNOR; PMID 34199813]
- UBA52+UBE2V2 complex activates [this gene product] [SIGNOR; PMID 34199813]
- UBA52+UBE2W complex activates [this gene product] [SIGNOR; PMID 34199813]
- UBA52+UBE2Z complex activates [this gene product] [SIGNOR; PMID 34199813]
- UBB+UBE2A complex activates [this gene product] [SIGNOR; PMID 34199813]
- UBB+UBE2B complex activates [this gene product] [SIGNOR; PMID 34199813]
- UBB+UBE2C complex activates [this gene product] [SIGNOR; PMID 34199813]
- UBB+UBE2D1 complex activates [this gene product] [SIGNOR; PMID 34199813]
- UBB+UBE2D2 complex activates [this gene product] [SIGNOR; PMID 34199813]
- UBB+UBE2D3 complex activates [this gene product] [SIGNOR; PMID 34199813]
- UBB+UBE2D4 complex activates [this gene product] [SIGNOR; PMID 34199813]
- UBB+UBE2E1 complex activates [this gene product] [SIGNOR; PMID 34199813]
- UBB+UBE2E2 complex activates [this gene product] [SIGNOR; PMID 34199813]
- UBB+UBE2E3 complex activates [this gene product] [SIGNOR; PMID 34199813]
- UBB+UBE2G1 complex activates [this gene product] [SIGNOR; PMID 34199813]
- UBB+UBE2G2 complex activates [this gene product] [SIGNOR; PMID 34199813]
- UBB+UBE2H complex activates [this gene product] [SIGNOR; PMID 34199813]
- UBB+UBE2I complex activates [this gene product] [SIGNOR; PMID 34199813]
- UBB+UBE2J1 complex activates [this gene product] [SIGNOR; PMID 34199813]
- UBB+UBE2J2 complex activates [this gene product] [SIGNOR; PMID 34199813]
- UBB+UBE2K complex activates [this gene product] [SIGNOR; PMID 34199813]
- UBB+UBE2L3 complex activates [this gene product] [SIGNOR; PMID 34199813]
- UBB+UBE2L5 complex activates [this gene product] [SIGNOR; PMID 34199813]
- UBB+UBE2L6 complex activates [this gene product] [SIGNOR; PMID 34199813]
- UBB+UBE2M complex activates [this gene product] [SIGNOR; PMID 34199813]
- UBB+UBE2N complex activates [this gene product] [SIGNOR; PMID 34199813]
- UBB+UBE2NL complex activates [this gene product] [SIGNOR; PMID 34199813]
- UBB+UBE2Q1 complex activates [this gene product] [SIGNOR; PMID 34199813]
- UBB+UBE2Q2 complex activates [this gene product] [SIGNOR; PMID 34199813]
- UBB+UBE2R2 complex activates [this gene product] [SIGNOR; PMID 34199813]
- UBB+UBE2S complex activates [this gene product] [SIGNOR; PMID 34199813]
- UBB+UBE2T complex activates [this gene product] [SIGNOR; PMID 34199813]
- UBB+UBE2U complex activates [this gene product] [SIGNOR; PMID 34199813]
- UBB+UBE2V1 complex activates [this gene product] [SIGNOR; PMID 34199813]
- UBB+UBE2V2 complex activates [this gene product] [SIGNOR; PMID 34199813]
- UBB+UBE2W complex activates [this gene product] [SIGNOR; PMID 34199813]
- UBB+UBE2Z complex activates [this gene product] [SIGNOR; PMID 34199813]
- UBC+UBE2A complex activates [this gene product] [SIGNOR; PMID 34199813]
- UBC+UBE2B complex activates [this gene product] [SIGNOR; PMID 34199813]
- UBC+UBE2C complex activates [this gene product] [SIGNOR; PMID 34199813]
- UBC+UBE2D1 complex activates [this gene product] [SIGNOR; PMID 34199813]
- UBC+UBE2D2 complex activates [this gene product] [SIGNOR; PMID 34199813]
- UBC+UBE2D3 complex activates [this gene product] [SIGNOR; PMID 34199813]
- UBC+UBE2D4 complex activates [this gene product] [SIGNOR; PMID 34199813]
- UBC+UBE2E1 complex activates [this gene product] [SIGNOR; PMID 34199813]
- UBC+UBE2E2 complex activates [this gene product] [SIGNOR; PMID 34199813]
- UBC+UBE2E3 complex activates [this gene product] [SIGNOR; PMID 34199813]
- UBC+UBE2G1 complex activates [this gene product] [SIGNOR; PMID 34199813]
- UBC+UBE2G2 complex activates [this gene product] [SIGNOR; PMID 34199813]
- UBC+UBE2H complex activates [this gene product] [SIGNOR; PMID 34199813]
- UBC+UBE2I complex activates [this gene product] [SIGNOR; PMID 34199813]
- UBC+UBE2J1 complex activates [this gene product] [SIGNOR; PMID 34199813]
- UBC+UBE2J2 complex activates [this gene product] [SIGNOR; PMID 34199813]
- UBC+UBE2K complex activates [this gene product] [SIGNOR; PMID 34199813]
- UBC+UBE2L3 complex activates [this gene product] [SIGNOR; PMID 34199813]
- UBC+UBE2L5 complex activates [this gene product] [SIGNOR; PMID 34199813]
- UBC+UBE2L6 complex activates [this gene product] [SIGNOR; PMID 34199813]
- UBC+UBE2M complex activates [this gene product] [SIGNOR; PMID 34199813]
- UBC+UBE2N complex activates [this gene product] [SIGNOR; PMID 34199813]
- UBC+UBE2NL complex activates [this gene product] [SIGNOR; PMID 34199813]
- UBC+UBE2Q1 complex activates [this gene product] [SIGNOR; PMID 34199813]
- UBC+UBE2Q2 complex activates [this gene product] [SIGNOR; PMID 34199813]
- UBC+UBE2R2 complex activates [this gene product] [SIGNOR; PMID 34199813]
- UBC+UBE2S complex activates [this gene product] [SIGNOR; PMID 34199813]
- UBC+UBE2T complex activates [this gene product] [SIGNOR; PMID 34199813]
- UBC+UBE2U complex activates [this gene product] [SIGNOR; PMID 34199813]
- UBC+UBE2V1 complex activates [this gene product] [SIGNOR; PMID 34199813]
- UBC+UBE2V2 complex activates [this gene product] [SIGNOR; PMID 34199813]
- UBC+UBE2W complex activates [this gene product] [SIGNOR; PMID 34199813]
- UBC+UBE2Z complex activates [this gene product] [SIGNOR; PMID 34199813]

Intercellular roles and location: intracellular

Target: TRIM47
Identifier: Q96LD4
Protein name: E3 ubiquitin-protein ligase TRIM47